Caption: Complex transcriptional circuitry contributing toward secondary cell wall development in plants as influenced by abiotic stress. The secondary cell wall biosynthesis consists of two nodes: one is E2Fc-mediated and the other one is through the BR-signaling pathway. E2Fc is the master regulator of downstream transcription factors that act in a coordinated manner to further result in synthesis, transport, and assembly of secondary cell wall components such as cellulose, xylan, and lignin. Similarly, brassinosteroid signaling also modulates various downstream genes leading to cell wall remodeling under stress as follows: BSK1 (BR-SIGNALING KINASE); BSU1 (BRI1 SUPPRESSOR1); BZR1 (BRASSINAZOLE-RESISTANT1); CAD4 (CINNAMYL ALCOHOL DEHYDROGENASE 4); CESA4/7 (CELLULOSE SYNTHASE 4/7); FLY1 (FLYING SAUCER 1); GSK2 (GSK3/SHAGGY-LIKE KINASES); GUX2 (UDP-GLUCURONATE: XYLAN α-GLUCURONOSYLTRANSFERASE 2); IRX7/9 (IROQUOIS HOMEOBOX 7); LAC4/17 (LACCASE 4/17); REV (REVOLUTA); SKP2A (S-PHASE KINASE-ASSOCIATED PROTEIN 2A); SND1/2/3 (STAPHYLOCOCCAL NUCLEASE AND TUDOR DOMAIN CONTAINING 1/2/3); VND 6/7 (VASCULAR-RELATED NAC DOMAIN 6/7); XTH (XYLOGLUCAN TRANSFERASE/HYDROLASE); EXP (EXPANSINS). In this complex process, various NACs (NAM-ATAF1,2-CUC2) and MYBs act as the key master switches that control cell wall deposition.
Paper: Engineering abiotic stress response in plants for biomass production. Rohit Joshi, et al. J Biol Chem. 2018 Apr 6;293(14):5035-5043. PMC5892563, F2
Pathway figure: Complex transcriptional circuitry contributing toward secondary cell wall development in plants as influenced by abiotic stress
